MNXR187655: reaction in the MetaNetX namespace

Reaction: 2 FERRICYTOCHROME-B5 + 1,2-di-(9Z,12Z,15Z-octadecatrienoyl)-sn-glycero-3-phosphocholine + 2 H2O = 2 FERROCYTOCHROME-B5 + O2 + 1-(9Z,12Z,15Z-octadecatrienoyl)-2-(9Z,12Z-octadecadienoyl)-sn-glycero-3-phosphocholine
Not balanced or not checked.
Compounds:
- FERRICYTOCHROME-B5 (MNXM726595; seedM:cpd27029), C34H30FeN4O4*, charge -1, SMILES [*][Fe-]123N4C5=CC6=C(C=C)C(C)=C(C=C7C(C)=C(CCC(=O)[O-])C(=[N+]71)[CH+]C1=C(CCC(=O)[O-])C(C)=C(C=C4C(C=C)=C5C)N12)N63
- 1,2-di-(9Z,12Z,15Z-octadecatrienoyl)-sn-glycero-3-phosphocholine (MNXM9575; chebi:86161), C44H76NO8P, charge 0, SMILES CC/C=C\C/C=C\C/C=C\CCCCCCCC(=O)OC[C@H](COP(=O)([O-])OCC[N+](C)(C)C)OC(=O)CCCCCCC/C=C\C/C=C\C/C=C\CC
- H2O (WATER; mnx:WATER), H2O, charge 0, SMILES [H]O[H]
- FERROCYTOCHROME-B5 (MNXM726613; seedM:cpd27031), C34H30FeN4O4*, charge -2, SMILES [*][Fe-2]123N4C5=CC6=C(C=C)C(C)=C(C=C7C(C)=C(CCC(=O)[O-])C(=[N+]71)[CH+]C1=C(CCC(=O)[O-])C(C)=C(C=C4C(C=C)=C5C)N12)N63
- O2 (MNXM735438; chebi:15379), O2, charge 0, SMILES O=O
- 1-(9Z,12Z,15Z-octadecatrienoyl)-2-(9Z,12Z-octadecadienoyl)-sn-glycero-3-phosphocholine (MNXM7982; chebi:89439), C44H78NO8P, charge 0, SMILES CC/C=C\C/C=C\C/C=C\CCCCCCCC(=O)OC[C@H](COP(=O)([O-])OCC[N+](C)(C)C)OC(=O)CCCCCCC/C=C\C/C=C\CCCCC

The same reaction in each source database:
- ModelSEED rxn47818: O2 + 2 H+ + 1-18:3-2-18:2-phosphatidylcholine + 2 FERROCYTOCHROME-B5 = 2 H2O + 1,2-(9Z,12Z,15Z-octadecatrienoyl)-sn-glycero-3-phosphocholine + 2 FERRICYTOCHROME-B5
